inulin fructotransferase (DFA-I-forming)
EC 4.2.2.17
Class: Lyases > Carbon-oxygen lyases > Acting on polysaccharides
Systematic name: (2->1)-beta-D-fructan lyase (alpha-D-fructofuranose-beta-D-fructofuranose-1,2':2,1'-dianhydride-forming)
Also called: inulin fructotransferase (DFA-I-producing); inulin fructotransferase (depolymerizing, difructofuranose-1,2':2',1-dianhydride-forming); inulin D-fructosyl-D-fructosyltransferase (1,2':1',2-dianhydride-forming); inulin D-fructosyl-D-fructosyltransferase (forming alpha-D-fructofuranose beta-D-fructofuranose 1,2':1',2-dianhydride); 2,1-beta-D-fructan lyase (alpha-D-fructofuranose-beta-D-fructofuranose-1,2':2,1'-dianhydride-forming)

[Reaction]
  Produces alpha-D-fructofuranose beta-D-fructofuranose 1,2':2,1'-dianhydride (DFA I) by successively eliminating the diminishing (2->1)-beta-D-fructan (inulin) chain from the terminal D-fructosyl-D-fructosyl disaccharide.

[Comment]
  This enzyme, like EC 4.2.2.16 [levan fructotransferase (DFA-IV-forming)] and EC 4.2.2.18 [inulin fructotransferase (DFA-III-forming)], sequentially eliminates disaccharides from the non-reducing terminus of the fructan chain, with the disaccharide leaving as a difructose dianhydride. These enzymes have long been known as fructotransferases, so this is retained in the accepted name. Since the transfer is intramolecular, the reaction is an elimination and, hence, the enzyme is a lyase, belonging in EC 4.

[Orthologs]
  inulin fructotransferase (DFA-I-forming) (K10677)

[History]
  EC 4.2.2.17 created 1992 as EC 2.4.1.200, transferred 2004 to EC 4.2.2.17, modified 2025

[References]
  Seki K et al. Purification and properties of a novel inulin fructotransferase (DFA I-producing) from Arthrobacter globiformis S14-3. Agric Biol Chem 53:2089-2094 (1989)
